SynGO synapse annotation of Atp1a3
Organism: Rattus norvegicus
Type: Gene Ontology causal activity model
Rationale: The paper studies the distribution of NKAα1 and NKAα3 in the rat spiral ganglion and in the organ of Corti Figure 3D-E demonstrates membrane staining for NKAα3 directly surrounding cytoplasmatic Neurofilament 200, an intermediate filament enriched in the cytoplasm of both types I and II spiral ganglion somata and processes. NKAα3 immunoreactivity is localized to the cell membranes and bouton-shaped endings of the NF200-expressing type I afferent terminals. These staining support a postsynaptic membrane localization of the NKAα3. 19/8/2017 Pim - Localization to the plasma membrane not annotated because not shown in the experimental data.. Experimental description: Whole cochleae were dissected from rats and immediately perfused through the round window with 4% paraformaldehyde (PFA) in phosphate-buffered saline (PBS) at pH 7.4.

Annotated activities:
1. activity of Atp1a3 [PMID 19082858]
   occurs in: postsynapse (part of cochlea) [PMID 19082858]

Gene products: Atp1a3